Organism: Homo sapiens
Assembly: Homohexamer

Components:
- TNC (Tenascin, UniProt P24821), 6 copies

Disease: Autosomal dominant non-syndromic sensorineural deafness type DFNA [MONDO:0019587]: A form of non-syndromic sensorineural hearing loss. Sensorineural deafness results from damage to the neural receptors of the inner ear, the nerve pathways to the brain, or the area of the brain that receives sound information.; Ehlers-Danlos syndrome [MONDO:0020066]: a connective tissue disorder characterized by hyperextensible skin, atrophic cutaneous scars due to tissue fragility and joint hyperlaxity.; Hypertension [EFO:0000537]: persistently high systemic arterial blood pressure. Defined as when systolic pressure is consistently greater than 140 mm Hg or when diastolic pressure is consistently 90 mm Hg or more.
Reactome: R-HSA-216010
Evidence: biological system reconstruction evidence based on inference from background scientific knowledge used in manual assertion (ECO:0005547)
References: PMID 12845616, PMID 17909022, PMID 11731446, PMID 18950615, PMID 23658023, PMID 16891397, PMID 25793574

Complex: Tenascin-C complex
Complex Portal accession: CPX-466
Also called: Tenascin C complex; Hexabrachion complex; Cytotactin complex

A matricellular glycoprotein complex of the extracellular matrix found in the basement membrane of many cell types. Its expression is highly specific and restricted in space and time: it is expressed transiently in many developing organs and persists in the adult mainly in a few structures bearing high tensile stress, such as tendons, ligaments, and the smooth muscle walls of arteries. Transcriptionally regulated by a large number of transcription factors, growth factors and cytokines as well as mechanical stress and negatively regulated by microRNAs (e.g. miR-335). Involved in the regulation of many embryogenesis and organogenesis pathways such as cell adhesion, cell migration, cell growth, gene expression of PDGFRA/PDGFRB (P16234/P09619) (through activation via Wnt/beta-catenin signalling pathway), epithelial morphogenesis and neuromuscular junction development. Only widely expressed in adult tissues upon inflammation in response to injury and also appears to play a role in peripheral nervous system axon regeneration. May act as a pro-oncogene. Binds syndecans and a range of different integrins.

Properties: Dimer of tetramers forming six-armed structures, called hexabrachions. Subunits are disulphide-linked to each other within their N-terminal domains. A homotrimer may be formed in the triple coiled-coil region and may be stabilized by disulfide rings at both ends. Two of such half-hexabrachions may be disulfide linked within the central globule. Alternative splicing results in many different forms of tenascin-C containing variable combinations of additional FNIII repeats.

Gene Ontology: regulation of cell growth (GO:0001558); regulation of inflammatory response (GO:0050727); regulation of cell adhesion (GO:0030155); syndecan binding (GO:0045545); positive regulation of gene expression (GO:0010628); morphogenesis of an epithelium (GO:0002009); neuromuscular junction development (GO:0007528); peripheral nervous system axon regeneration (GO:0014012); basement membrane (GO:0005604); regulation of cell migration (GO:0030334); response to wounding (GO:0009611); integrin binding involved in cell-matrix adhesion (GO:0098640); tenascin complex (GO:0090733); extracellular matrix structural constituent (GO:0005201); extracellular matrix (GO:0031012)